# Istamycin A3
KEGG compound C17989

## Properties
- Formula: C18H36N6O5
- Exact mass: 416.2747
- Mol weight: 416.5156

## Cross-references
- PubChem: 96024209
- ChEBI: 81440
- NIKKAJI: J247.918D
